Pathway: glycolysis
Organism: Trichormus variabilis (strain ATCC 29413 / PCC 7937) (Anabaena variabilis)

Class: Carbohydrate degradation

Sub-pathway: D-glyceraldehyde 3-phosphate and glycerone phosphate from D-glucose
Step 2 of 4: Glucose-6-phosphate isomerase, gene pgi (Ava_3708), UniProt Q3M6S3, EC 5.3.1.9
  alpha-D-glucose 6-phosphate = beta-D-fructose 6-phosphate [RHEA:11816]
  Location: Cytoplasm
  Evidence for the pathway: by sequence model
Step 3 of 4: ATP-dependent 6-phosphofructokinase, gene pfkA (Ava_3044), UniProt Q3M8N2, EC 2.7.1.11
  beta-D-fructose 6-phosphate + ATP = beta-D-fructose 1,6-bisphosphate + ADP + H(+) [RHEA:16109]
  Cofactors: Mg(2+)
  Regulation: Subject to allosteric activation by ADP and other diphosphonucleosides, and inhibition by phosphoenolpyruvate.
  Location: Cytoplasm
  Evidence for the pathway: by sequence model

Sub-pathway: D-glyceraldehyde 3-phosphate from glycerone phosphate
Step 1 of 1: Triosephosphate isomerase, gene tpiA (Ava_3290), UniProt Q3M7Y8, EC 5.3.1.1
  D-glyceraldehyde 3-phosphate = dihydroxyacetone phosphate [RHEA:18585]
  Location: Cytoplasm
  Evidence for the pathway: by sequence model

Sub-pathway: pyruvate from D-glyceraldehyde 3-phosphate
Step 1 of 5: Glyceraldehyde-3-phosphate dehydrogenase 1, gene gap1 (Ava_0495), UniProt P34916, EC 1.2.1.12
  D-glyceraldehyde 3-phosphate + phosphate + NAD(+) = (2R)-3-phospho-glyceroyl phosphate + NADH + H(+) [RHEA:10300]
  Location: Cytoplasm
  Function: Catalyzes the oxidative phosphorylation of glyceraldehyde 3-phosphate (G3P) to 1,3-bisphosphoglycerate (BPG) using the cofactor NAD. The first reaction step involves the formation of a hemiacetal intermediate between G3P and a cysteine residue, and this hemiacetal intermediate is then oxidized to a thioester, with concomitant reduction of NAD to NADH. The reduced NADH is then exchanged with the second NAD, and the thioester is attacked by a nucleophilic inorganic phosphate to produce BPG.
  Evidence for the pathway: curator inference
Step 1 of 5: Glyceraldehyde-3-phosphate dehydrogenase 3, gene gap3 (Ava_3715), UniProt P34918, EC 1.2.1.12
  D-glyceraldehyde 3-phosphate + phosphate + NAD(+) = (2R)-3-phospho-glyceroyl phosphate + NADH + H(+) [RHEA:10300]
  Location: Cytoplasm
  Function: Catalyzes the oxidative phosphorylation of glyceraldehyde 3-phosphate (G3P) to 1,3-bisphosphoglycerate (BPG) using the cofactor NAD. The first reaction step involves the formation of a hemiacetal intermediate between G3P and a cysteine residue, and this hemiacetal intermediate is then oxidized to a thioester, with concomitant reduction of NAD to NADH. The reduced NADH is then exchanged with the second NAD, and the thioester is attacked by a nucleophilic inorganic phosphate to produce BPG.
  Evidence for the pathway: curator inference (PMID:11327708)
Step 2 of 5: Phosphoglycerate kinase, gene pgk (Ava_0772), UniProt Q3MF40, EC 2.7.2.3
  (2R)-3-phosphoglycerate + ATP = (2R)-3-phospho-glyceroyl phosphate + ADP [RHEA:14801]
  Location: Cytoplasm
  Evidence for the pathway: by sequence model
Step 3 of 5: 2,3-bisphosphoglycerate-independent phosphoglycerate mutase, gene gpmI (Ava_0723), UniProt Q3MF89, EC 5.4.2.12
  (2R)-2-phosphoglycerate = (2R)-3-phosphoglycerate [RHEA:15901]
  Cofactors: Mn(2+)
  Function: Catalyzes the interconversion of 2-phosphoglycerate and 3-phosphoglycerate.
  Evidence for the pathway: by sequence model
Step 4 of 5: Enolase, gene eno (Ava_3517), UniProt Q3M7B2, EC 4.2.1.11
  (2R)-2-phosphoglycerate = phosphoenolpyruvate + H2O [RHEA:10164]
  Cofactors: Mg(2+)
  Location: Cytoplasm. Secreted. Cell surface
  Evidence for the pathway: by sequence model
